Members of one enzyme class:

- coenzyme-B sulfoethylthiotransferase. coenzyme B + methyl-coenzyme M = methane + coenzyme M-coenzyme B heterodisulfide
- arsenate-mycothiol transferase. mycothiol + arsenate = arseno-mycothiol + H2O
- tRNA-2-methylthio-N(6)-dimethylallyladenosine synthase. N(6)-dimethylallyladenosine(37) in tRNA + (sulfur carrier)-SH + AH2 + 2 S-adenosyl-L-methionine = 2-methylsulfanyl-N(6)-dimethylallyladenosine(37) in tRNA + (sulfur carrier)-H + 5'-deoxyadenosine + L-methionine + A + S-adenosyl-L-homocysteine + 2 H(+)
- [ribosomal protein uS12] (aspartate(89)-C(3))-methylthiotransferase. L-aspartate(89)-[ribosomal protein uS12]-hydrogen + (sulfur carrier)-SH + AH2 + 2 S-adenosyl-L-methionine = 3-methylsulfanyl-L-aspartate(89)-[ribosomal protein uS12]-hydrogen + (sulfur carrier)-H + 5'-deoxyadenosine + L-methionine + A + S-adenosyl-L-homocysteine + 2 H(+)
- tRNA (N(6)-L-threonylcarbamoyladenosine(37)-C(2))-methylthiotransferase. N(6)-L-threonylcarbamoyladenosine(37) in tRNA + (sulfur carrier)-SH + AH2 + 2 S-adenosyl-L-methionine = 2-methylsulfanyl-N(6)-L-threonylcarbamoyladenosine(37) in tRNA + (sulfur carrier)-H + 5'-deoxyadenosine + L-methionine + A + S-adenosyl-L-homocysteine + 2 H(+)
- S-methyl-1-thioxylulose 5-phosphate methylthiotransferase. S-methyl-1-thio-D-xylulose 5-phosphate + glutathione = S-(methylsulfanyl)glutathione + 1-deoxy-D-xylulose 5-phosphate

These make up enzyme class EC 2.8.4.-: Transferases > Transferring sulfur-containing groups > Transferring alkylthio groups.
